EC 1.1.98.7: serine-type anaerobic sulfatase-maturating enzyme (BRENDA)
Synonyms: anaerobic sulfatase-maturating enzyme, anSME, AtsB, cpe0635, nSMEcpe, Ser-type anaerobic sulfatase-maturating enzyme

Protein:
- Methanosarcina mazei [Krüger 2019]
- atsB (Q9X758); Klebsiella pneumoniae, Klebsiella pneumoniae ATCC 700721D [Grove 2008, Fang 2004, Szameit 1999, Marquordt 2002]
- chuR (Q02550); Bacteroides thetaiotaomicron, Bacteroides thetaiotaomicron DSM 2079 [Benjdia 2008]
- CPE0635 (Q8XMQ3); Clostridium perfringens, Clostridium perfringens type A [Grove 2013, Benjdia 2010, Berteau 2006]

Natural substrates and products:
- S-adenosyl-L-methionine + [periplasmic sulfatase AtsA]-L-serine -> [periplasmic sulfatase AtsA]-3-oxo-L-alanine + 5'-deoxyadenosine + L-methionine (the enzyme is strictly required for modification of Ser72 in the periplasmic sulfatase AtsA of Klebsiella pneumoniae. AtsB-mediated formation of 3-oxo-L-alanine is dependent on the signal peptide of AtsA); Klebsiella pneumoniae [Marquordt 2002]
- S-adenosyl-L-methionine + a [Klebsiella pneumoniae sulfatase]-L-serine -> [Klebsiella pneumoniae sulfatase]-3-oxo-L-alanine + 5'-deoxyadenosine + L-methionine (the atsB gene product plays a posttranslational role that is essential for the sulfatase to gain its catalytic activity); Klebsiella pneumoniae [Szameit 1999]
- S-adenosyl-L-methionine + a [sulfatase]-L-serine -> a [sulfatase]-3-oxo-L-alanine + 5'-deoxyadenosine + L-methionine; Methanosarcina mazei, Clostridium perfringens [Krüger 2019, Berteau 2006]

Substrates and products:
- the enzme also perfoms the reaction of the Cys-type anaerobic sulfatase-maturating enzyme, converting a cysteine residue of sulfatase into a 3-oxo-L-alanine residue. The post-translational modification of sulfatases, i.e. the creation of a 3-oxo-L-alanine (i.e. Calpha-formylglycine) residue from a cysteine or serine is vital for the proper function of sulfatases; Clostridium perfringens, Clostridium perfringens type A [Benjdia 2010]
- the enzme also perfoms the reaction of the Cys-type anaerobic sulfatase-maturating enzyme, converting a cysteine residue of sulfatase into a 3-oxo-L-alanine residue. The post-translational modification of sulfatases, i.e. the creation of a 3-oxo-L-alanine (i.e. Calpha-formylglycine) residue from a cysteine or serine is vital for the proper function of sulfatases. No reaction with Tyr-Tyr-Thr-Ser-Pro-Met-Ala-Ala-Pro-Ala-Arg-Ser-Met-Leu-Leu-Thr-Gly-Asn-COOH; Klebsiella pneumoniae, Klebsiella pneumoniae ATCC 700721D [Grove 2008]
- the enzme also perfoms the reaction of the Cys-type anaerobic sulfatase-maturating enzyme, converting a serine residue of sulfatase into a 3-oxo-L-alanine residue. The post-translational modification of sulfatases, i.e. the creation of a 3-oxo-L-alanine (i.e. Calpha-formylglycine) residue from a cysteine or serine is vital for the proper function of sulfatases. No reaction with Ac-YYTSPM(allo)TAPARSMLLTGN; Clostridium perfringens [Grove 2013]
- the enzyme converts a serine residue of arylsulfatase into a 3-oxo-L-alanine residue. The post-translational modification of sulfatases, i.e. the creation of a 3-oxo-L-alanine (i.e. Calpha-formylglycine) residue from a cysteine or serine is vital for the proper function of sulfatases; Bacteroides thetaiotaomicron, Bacteroides thetaiotaomicron DSM 2079 [Benjdia 2008]
- [arylsulfatase]-L-serine + S-adenosyl-L-methionine + reduced acceptor -> [arylsulfatase]-3-oxo-L-alanine + L-methionine + 5'-deoxyadenosine + acceptor + H2O; Klebsiella pneumoniae [Fang 2004]
- Ac-AVPSSIPSRASILTGM-NH2 + S-adenosyl-L-methionine + dithionite -> Ac-AVPS-3-oxo-L-Ala-IPSRASILTGM-NH2 + L-methionine + 5'-deoxyadenosine + sulfur dioxide + H2O (a flavodoxin/flavodoxin reductase/NADPH system may substitute for dithionite); Clostridium perfringens, Clostridium perfringens type A [Benjdia 2010]
- Ac-FENAYTAVPSSIASRASILTGMS-NH2 + S-adenosyl-L-methionine -> Ac-FENAYTAVPS-3-oxo-L-Ala-IASRASILTGMS-NH2 + L-methionine + 5'-deoxyadenosine; Bacteroides thetaiotaomicron, Bacteroides thetaiotaomicron DSM 2079 [Benjdia 2008]
- Ac-YYTSPMSAPARSMLLTGN + S-adenosyl-L-methionine -> Ac-YYTSPM-3-oxo-L-Ala-APARSMLLTGN + L-methionine + 5'-deoxyadenosine (a flavodoxin/flavodoxin reductase/NADPH system may substitute for dithionite); Clostridium perfringens [Grove 2013]
- Ac-YYTSPMTAPARSMLLTGN + S-adenosyl-L-methionine -> Ac-YYTSPM-(2S)-2-amino-3-oxobutanoyl-APARSMLLTGN + L-methionine + 5'-deoxyadenosine + sulfur dioxide + H2O (a flavodoxin/flavodoxin reductase/NADPH system may substitute for dithionite); Clostridium perfringens [Grove 2013]
- acetyl-Tyr-Tyr-Thr-Ser-Pro-Met-Ser-Ala-Pro-Ala-Arg-Ser-Met-Leu-Leu-Thr-Gly-Asn + S-adenosyl-L-methionine -> acetyl-Tyr-Tyr-Thr-Ser-Pro-Met-3-oxo-L-Ala-Ala-Pro-Ala-Arg-Ser-Met-Leu-Leu-Thr-Gly-Asn + L-methionine + 5'-deoxyadenosine (a flavodoxin/flavodoxin reductase/NADPH system may substitute for dithionite with higly reduced activity); Klebsiella pneumoniae, Klebsiella pneumoniae ATCC 700721D [Grove 2008]
- S-adenosyl-L-methionine + [Klebsiella pneumoniae sulfatase]-L-serine -> [Klebsiella pneumoniae sulfatase]-3-oxo-L-alanine + 5'-deoxyadenosine + L-methionine (peptide analysis of the Klebsiella pneumoniae sulfatase protein expressed in the presence of AtsB reveales that half of the polypeptides carry the formylglycine at position 72, while the remaining polypeptides carry the encoded serine. The inactive sulfatase expressed in the absence of AtsB carries exclusively serine 72, demonstrating that the atsB gene is required for formylglycine modification); Klebsiella pneumoniae [Szameit 1999]
- S-adenosyl-L-methionine + [periplasmic sulfatase AtsA]-L-serine -> [periplasmic sulfatase AtsA]-3-oxo-L-alanine + 5'-deoxyadenosine + L-methionine (AtsB-mediated formation of 3-oxo-L-alanine is dependent on the signal peptide of AtsA. AtsB physically interacts with AtsA in a Ser72-dependent manner); Klebsiella pneumoniae [Marquordt 2002]
- S-adenosyl-L-methionine + a [sulfatase]-L-serine -> [sulfatase]-3-oxo-L-alanine + 5'-deoxyadenosine + L-methionine (AtsB from Klebsiella pneumoniae can act on sulfatases of other species. The cytosolic cysteine-type sulfatase of Pseudomonas aeruginosa can be converted into a substrate of Klebsiella pneumoniae AtsB if the cysteine is substituted by serine and a signal peptide is added); Klebsiella pneumoniae [Marquordt 2002]
- S-adenosyl-L-methionine + a [sulfatase]-L-serine -> a [sulfatase]-3-oxo-L-alanine + 5'-deoxyadenosine + L-methionine (the enzyme converts nonclassical aldehyde tags of the SX(A/P)XR-type. The enzyme is able to modify the artificial serine-containing motif STAGR); Methanosarcina mazei [Krüger 2019]
- the enzyme converts a serine residue of arylsulfatase into a 3-oxo-L-alanine residue. The post-translational modification of sulfatases, i.e. the creation of a 3-oxo-L-alanine (i.e. Calpha-formylglycine) residue from a cysteine or serine is vital for the proper function of sulfatases; products: (not stated); Klebsiella pneumoniae [Fang 2004]
- Tyr-Tyr-Thr-Ser-Pro-Met-Ser-Ala-Pro-Ala-Arg-Ser-Met-Leu-Leu-Thr-Gly-Asn + S-adenosyl-L-methionine + dithionite -> Tyr-Tyr-Thr-Ser-Pro-Met-Ser-Ala-Pro-Ala-Arg-3-oxo-L-Ala-Met-Leu-Leu-Thr-Gly-Asn + L-methionine + 5'-deoxyadenosine + sulfur dioxide + H2O (a flavodoxin/flavodoxin reductase/NADPH system may substitute for dithionite with higly reduced activity); Klebsiella pneumoniae, Klebsiella pneumoniae ATCC 700721D [Grove 2008]

Cofactors:
- Fe-S center; Klebsiella pneumoniae [Szameit 1999]
- iron-sulfur centre; Klebsiella pneumoniae [Marquordt 2002]

Metals and ions:
- [4Fe-4S] cluster; Bacteroides thetaiotaomicron [Benjdia 2008]
- [4Fe-4S]2+ cluster (three [4Fe-4S]2+ clusters per enzyme molecule); Klebsiella pneumoniae, Clostridium perfringens [Grove 2008, Grove 2013, Benjdia 2010]

Function:
- metabolism (involved in the maturation of sulfatases); Bacteroides thetaiotaomicron [Benjdia 2008]
- metabolism (involved in the pathway of sulfatase oxidation); Klebsiella pneumoniae, Clostridium perfringens [Grove 2008, Grove 2013, Benjdia 2010]
- metabolism (the enzyme is strictly required for modification of Ser72 in the periplasmic sulfatase AtsA of Klebsiella pneumoniae); Klebsiella pneumoniae [Marquordt 2002]
- metabolism involved in the pathway of sulfatase oxidation; Klebsiella pneumoniae [Fang 2004]

Localisation:
- cytosol; Klebsiella pneumoniae [Szameit 1999, Marquordt 2002]
- periplasm; Klebsiella pneumoniae [Grove 2008, Fang 2004]

Variants:
- C15A/C19A/C22A (less stable than wild-type enzyme, loss of one of the three [4Fe-4S]2+ clusters); Clostridium perfringens [Grove 2013]

Subunits:
- monomer (1* 45740, deduced form the molecular weight of the enzyme/substrate complex); Clostridium perfringens [Grove 2013]

Molecular weight:
- 45740 Da (gel filtration); Clostridium perfringens [Grove 2013]

pH optimum:
- 7.15 (assay at); Clostridium perfringens [Berteau 2006]

Temperature optimum:
- 30 °C (assay at); Clostridium perfringens [Berteau 2006]

Storage:
- -80°C, 50 mM potassium HEPES, pH 7.5, 500 mM KCl, 10 mM DTT, and 30% glycerol; Klebsiella pneumoniae, Clostridium perfringens [Grove 2008, Grove 2013]

Cloning:
- expressed in Escherichia coli BL21(DE3); Klebsiella pneumoniae, Clostridium perfringens, Bacteroides thetaiotaomicron [Grove 2008, Grove 2013, Benjdia 2010, Fang 2004, Benjdia 2008]
- expressed in inactive form in Escherichia coli transformed with the structural gene atsA; Klebsiella pneumoniae [Szameit 1999]
- expression in Escherichia coli BL21 (DE3); Clostridium perfringens [Berteau 2006]

Purification:
- immobilized metal affinity chromatography under an atmosphere of nitrogen; Klebsiella pneumoniae [Grove 2008]

Application:
- molecular biology (enzymatic modification of a DARPin model protein carrying the aldehyde tag sequence SAPAR enables the production of a fluorescent conjugate. Thus proving its potential for bioconjugation chemistry. This tag system could be useful in orthogonal combination with the standard cysteine-type tag system targeted by formylglycine-generating enzyme, which is regularly utilized for protein labeling); Methanosarcina mazei [Krüger 2019]

Names used:
- anaerobic sulfatase-maturating enzyme; Klebsiella pneumoniae, Clostridium perfringens, Bacteroides thetaiotaomicron [Grove 2008, Grove 2013, Benjdia 2010, Fang 2004, Benjdia 2008, Berteau 2006]
- anSME; Bacteroides thetaiotaomicron, Clostridium perfringens [Benjdia 2008, Berteau 2006]
- AtsB; Klebsiella pneumoniae, Methanosarcina mazei [Grove 2008, Fang 2004, Krüger 2019, Szameit 1999, Marquordt 2002]
- cpe0635; Clostridium perfringens [Berteau 2006]
- nSMEcpe; Clostridium perfringens [Grove 2013, Benjdia 2010]

References:
[Grove 2008] Grove, T.L.; Lee, K.H.; St Clair, J.; Krebs, C.; Booker, S.J. In vitro characterization of AtsB, a radical SAM formylglycine-generating enzyme that contains three [4Fe-4S] clusters (2008), Biochemistry, 47, 7523-7538.
[Grove 2013] Grove, T.L.; Ahlum, J.H.;Quin, R.M.; Lanz, N.D.; Radle, M.I.; Krebs, C.; Booker, S.J. Further Characterization of Cys-Type and Ser-Type Anaerobic Sulfatase Maturating Enzymes Suggests a Commonality in Mechanism of Catalysis (2013), Biochemistry, 52, 2874-2887.
[Benjdia 2010] Benjdia, A.; Subramanian, S-; Leprince, J.; Vaudry, H.; Johnson, M.K.; Berteau, O. Anaerobic sulfatase-maturating enzyme--a mechanistic link with glycyl radical-activating enzymes (2010), FEBS J., 277, 1906-1920.
[Fang 2004] Fang, Q.; Peng, J.; Dierks, T. Post-translational formylglycine modification of bacterial sulfatases by the radical S-adenosylmethionine protein AtsB (2004), J. Biol. Chem., 279, 14570-14578.
[Benjdia 2008] Benjdia, A.; Subramanian, S.; Leprince, J.; Vaudry, H.; Johnson, M.K.; Berteau, O. Anaerobic sulfatase-maturating enzymes, first dual substrate radical S-adenosylmethionine enzymes (2008), J. Biol. Chem., 283, 17815-26.
[Krüger 2019] Krüger, T.; Weiland, S.; Boschanski, M.; Sinha, P.K.; Falck, G.; Meller, K.M.; Dierks, T.; Sewald, N. Conversion of serine-type aldehyde tags by the radical SAM protein AtsB from Methanosarcina mazei (2019), Chembiochem, 20, 2074-2078 .
[Szameit 1999] Szameit, C.; Miech, C.; Balleininger, M.; Schmidt, B.; von Figura, K.; Dierks, T. The iron sulfur protein AtsB is required for posttranslational formation of formylglycine in the Klebsiella sulfatase (1999), J. Biol. Chem., 274, 15375-15381 .
[Marquordt 2002] Marquordt, C.; Fang, Q.; Will, E.; Peng, J.; von Figura, K.; Dierks, T. Posttranslational modification of serine to formylglycine in bacterial sulfatases. Recognition of the modification motif by the iron-sulfur protein AtsB (2002), J. Biol. Chem., 278, 2212-2218 .
[Berteau 2006] Berteau, O.; Guillot, A.; Benjdia, A.; Rabot, S. A new type of bacterial sulfatase reveals a novel maturation pathway in prokaryotes (2006), J. Biol. Chem., 281, 22464-22470 .